Regulon: TTG2 regulon
Organism: Arabidopsis thaliana
Source: ATRM (Arabidopsis Transcriptional Regulatory Map)
Regulator gene: AT2G37260, WRKY family transcription factor family protein

Activated targets (2):
- GL2 (AT1G79840), HD-ZIP IV family of homeobox-leucine zipper protein with lipid-binding START domain-containing protein: PMID 17766401
- TTG2 (AT2G37260), WRKY family transcription factor family protein: PMID 17766401
